# acylpyruvate hydrolase
EC 3.7.1.5
Class: Hydrolases > Acting on carbon-carbon bonds > In ketonic substances
Systematic name: 3-acylpyruvate acylhydrolase

Reaction:
a 3-acylpyruvate + H2O = a carboxylate + pyruvate

Reactions in KEGG:
3-Fumarylpyruvate + H2O <=> Fumarate + Pyruvate (R01085)
3-Acylpyruvate + H2O <=> Carboxylate + Pyruvate (R00543)

Substrates:
3-acylpyruvate; H2O

Products:
carboxylate; pyruvate

Pathways:
Tyrosine metabolism (map00350)
Metabolic pathways (map01100)
Microbial metabolism in diverse environments (map01120)

Comment:
Acts on formylpyruvate, 2,4-dioxopentanoate, 2,4-dioxohexanoate and 2,4-dioxoheptanoate.

Orthologs:
acylpyruvate hydrolase (K16164)
acylpyruvate hydrolase (FAHD1, K01557): human FAHD1; budding yeast FMP41; Arabidopsis AT3G16700, AT4G15940

History:
EC 3.7.1.5 created 1976

References:
Watson GK et al. Microbial metabolism of the pyridine ring. The metabolism of pyridine-3,4-diol (3,4-dihydroxypyridine) by Agrobacterium sp. Biochem J 140:277-92 (1974) PMID:4375963
